Trans-cinnamate biosynthesis in Helianthus annuus (Common sunflower)

Class: Phenylpropanoid metabolism

Sub-pathway: trans-cinnamate from L-phenylalanine
Step 1 of 1: Phenylalanine ammonia-lyase, gene PAL, UniProt O04058, EC 4.3.1.24
  L-phenylalanine = (E)-cinnamate + NH4(+) [RHEA:21384]
  Location: Cytoplasm
  Function: This is a key enzyme of plant metabolism catalyzing the first reaction in the biosynthesis from L-phenylalanine of a wide variety of natural products based on the phenylpropane skeleton.
  Evidence for the pathway: curator inference
